# PPP3CA mutation
KEGG variant 5530v1, Homo sapiens
Type: Loss of function
Gene: PPP3CA  protein phosphatase 3 catalytic subunit alpha

Variations:
  mutations; OmimVar: 114105

Networks:
  Calcium signaling (nt06528)

Diseases:
  Early infantile epileptic encephalopathy (H00606)
  Infantile or early childhood epileptic encephalopathy (H02150)

References:
  Mizuguchi T et al. Loss-of-function and gain-of-function mutations in PPP3CA cause two distinct disorders. Hum Mol Genet 27:1421-1433 (2018) doi:10.1093/hmg/ddy052
  Myers CT et al. De Novo Mutations in PPP3CA Cause Severe Neurodevelopmental Disease with Seizures. Am J Hum Genet 101:516-524 (2017) doi:10.1016/j.ajhg.2017.08.013
